Kinetic measurements of one enzymatic reaction
Pyrococcus horikoshii: Methyltransferases (EC 2.1.1), PH1991 (O57712). Source: Archaeal NSUN6 catalyzes m5C72 modification on a wide-range of specific tRNAs (PMID 30541086).
  forward direction

Reaction: S-Adenosyl-L-methionine + tRNA(Thr)(CGU)-cytosine <-> S-Adenosyl-L-homocysteine + tRNA(Thr)(CGU)-5-methylcytosine (SABIO-RK)